Organisms with evidence: Anthriscus sylvestris, Carthamus tinctorius, Forsythia koreana
Source: MetaCyc

Reaction steps:
1. S-adenosyl-L-methionine + (-)-matairesinol => arctigenin + S-adenosyl-L-homocysteine + H+ (EC 2.1.1.-)
   enzyme: matairesinol 4'-O-methyltransferase [Anthriscus sylvestris], encoded by MROMT (A0A024FR43)
   enzyme: matairesinol 4'-O-methyltransferase [Carthamus tinctorius], encoded by ctmromt (S6BHN8)
2. S-adenosyl-L-methionine + (-)-matairesinol => isoarctigenin + S-adenosyl-L-homocysteine + H+ (EC 2.1.1.-)
   enzyme: matairesinol 4-O-methyltransferase [Forsythia koreana], encoded by FkOMT72 (A0A097ZL30)

Genes (3): MROMT, ctmromt, FkOMT72

Pathway name: arctigenin and isoarctigenin biosynthesis

Identifier: PWY-7631
Pathway class: Lignan Biosynthesis
Linked pathways: (-)-matairesinol -> matairesinol biosynthesis
Expected taxonomic range: Magnoliopsida
Expected taxonomic range: Magnoliopsida
